# GntR regulon

Organism: Vibrio parahaemolyticus RIMD 2210633
Source: RegPrecise 3
Regulator type: Transcription factor
Regulation mode: repressor
Size: 4 genes in 2 operons
Method: comparative genomics reconstruction; positions are relative to the first gene's start codon

Regulated operons:
Operon gntU-eda
  Sites: TCATGTTATCGGTAACATGT at -80 (score 6.5); ACATGTTACCGGTAACTGAA at -66 (score 5.9)
  gntU (VP0064): Low-affinity gluconate transporter
  eda (VP0065): 2-keto-3-deoxygluconate 6-phosphate aldolase (EC 4.1.2.14)
Operon gntK-edd
  Sites: TTCAGTTACCGGTAACATGT at -107 (score 5.9); ACATGTTACCGATAACATGA at -93 (score 6.5)
  gntK (VP0063): Thermoresistant gluconokinase (EC 2.7.1.12)
  edd (VP0062): 6-phosphogluconate dehydratase (EC 4.2.1.12)

Biological process: Gluconate utilization
Effector: Gluconate
Regulator family: LacI
Regulator locus tag: VP0058
Regulog: GntR - Vibrionales
